# Adenosine receptors
Organism: Homo sapiens
Source: scConnect, family

Members (4):
1. ADORA1, ADORA2A, ADORA2B, ADORA3